BANF2 (Homo sapiens): relations recorded in Comparative Toxicogenomics Database

BANF2 is affected by Resveratrol [PMID 23557933]; benzo[a]pyrene [PMID 27901495]; copper(II) sulfate [PMID 19549813]; pesticide [PMID 30248838].